Kinetic measurements of one enzymatic reaction (part 4 of 4)
Pneumocystis carinii: dihydrofolate reductase (EC 1.5.1.3), P16184. Source: Structure-based design and synthesis of lipophilic 2,4-diamino-6-substituted quinazolines and their evaluation as inhibitors of dihydrofolate reductases and potential antitumor agents (PMID 9719595).
  - Dihydrofolate + H+ + NADPH => 5,6,7,8-Tetrahydrofolate + NADP+; inhibited by 2,4-Diamino-6-[N-(benzyl)amino]quinazoline; IC50(2,4-Diamino-6-[N-(benzyl)amino]quinazoline) 8.7e-06 M, concentration(NADPH) 0.000119 M, concentration(Dihydrofolate) 9e-05 M
  - H+ + NADPH + Dihydrofolate => 5,6,7,8-Tetrahydrofolate + NADP+; inhibited by 2,4-Diamino-6-[N-(2',5'-dimethoxybenzyl)amino]quinazoline; concentration(Dihydrofolate) 9e-05 M, concentration(NADPH) 0.000119 M, IC50(2,4-Diamino-6-[N-(2',5'-dimethoxybenzyl)amino]quinazoline) 4.6e-06 M
  - NADPH + H+ + Dihydrofolate => 5,6,7,8-Tetrahydrofolate + NADP+; inhibited by 2,4-Diamino-6-[N-(3',5'-dimethoxybenzyl)amino]quinazoline; concentration(Dihydrofolate) 9e-05 M, IC50(2,4-Diamino-6-[N-(3',5'-dimethoxybenzyl)amino]quinazoline) 2.2e-06 M, concentration(NADPH) 0.000119 M
  - H+ + NADPH + Dihydrofolate => NADP+ + 5,6,7,8-Tetrahydrofolate; inhibited by 2,4-Diamino-6-[N-(2',4'-dimethoxybenzyl)amino]quinazoline; concentration(Dihydrofolate) 9e-05 M, concentration(NADPH) 0.000119 M, IC50(2,4-Diamino-6-[N-(2',4'-dimethoxybenzyl)amino]quinazoline) 4.4e-06 M
  - NADPH + Dihydrofolate + H+ => NADP+ + 5,6,7,8-Tetrahydrofolate; inhibited by 2,4-Diamino-6-[N-(3',4',5'-trimethoxybenzyl)amino]quinazoline; concentration(Dihydrofolate) 9e-05 M, IC50(2,4-Diamino-6-[N-(3',4',5'-trimethoxybenzyl)amino]quinazoline) 6.8e-06 M, concentration(NADPH) 0.000119 M
  - H+ + Dihydrofolate + NADPH => NADP+ + 5,6,7,8-Tetrahydrofolate; inhibited by 2,4-Diamino-6-[N-(2',3',4'-trimethoxybenzyl)amino]quinazoline; concentration(Dihydrofolate) 9e-05 M, IC50(2,4-Diamino-6-[N-(2',3',4'-trimethoxybenzyl)amino]quinazoline) 4.9e-06 M, concentration(NADPH) 0.000119 M
  - Dihydrofolate + H+ + NADPH => NADP+ + 5,6,7,8-Tetrahydrofolate; inhibited by 2,4-Diamino-6-[N-(2',4',5'-trimethoxybenzyl)amino]quinazoline; concentration(Dihydrofolate) 9e-05 M, IC50(2,4-Diamino-6-[N-(2',4',5'-trimethoxybenzyl)amino]quinazoline) 5.4e-06 M, concentration(NADPH) 0.000119 M
  - NADPH + Dihydrofolate + H+ => 5,6,7,8-Tetrahydrofolate + NADP+; inhibited by 2,4-Diamino-6-[N-(2',4',6'-trimethoxybenzyl)amino]quinazoline; concentration(Dihydrofolate) 9e-05 M, concentration(NADPH) 0.000119 M, IC50(2,4-Diamino-6-[N-(2',4',6'-trimethoxybenzyl)amino]quinazoline) 0.000116 M
  - H+ + NADPH + Dihydrofolate => NADP+ + 5,6,7,8-Tetrahydrofolate; inhibited by 2,4-Diamino-6-[N-(1'-naphthylmethylene)amino]quinazoline; concentration(Dihydrofolate) 9e-05 M, IC50(2,4-Diamino-6-[N-(1'-naphthylmethylene)amino]quinazoline) 7.2e-07 M, concentration(NADPH) 0.000119 M
  - Dihydrofolate + NADPH + H+ => 5,6,7,8-Tetrahydrofolate + NADP+; inhibited by 2,4-Diamino-6-[N-(2',5'-dimethoxybenzyl)-N-methylamino]quinazoline; concentration(NADPH) 0.000119 M, IC50(2,4-Diamino-6-[N-(2',5'-dimethoxybenzyl)-N-methylamino]quinazoline) 8.7e-08 M, concentration(Dihydrofolate) 9e-05 M
  - H+ + Dihydrofolate + NADPH => NADP+ + 5,6,7,8-Tetrahydrofolate; inhibited by 2,4-Diamino-6-[N-(3',4'-dimethoxybenzyl)-N-methylamino]quinazoline; concentration(Dihydrofolate) 9e-05 M, concentration(NADPH) 0.000119 M, IC50(2,4-Diamino-6-[N-(3',4'-dimethoxybenzyl)-N-methylamino]quinazoline) 2.38e-08 M
  - H+ + Dihydrofolate + NADPH => 5,6,7,8-Tetrahydrofolate + NADP+; inhibited by 2,4-Diamino-6-[N-(2',4'-dimethoxybenzyl)(methyl)amino]-quinazoline; concentration(NADPH) 0.000119 M, IC50(2,4-Diamino-6-[N-(2',4'-dimethoxybenzyl)(methyl)amino]-quinazoline) 1e-07 M, concentration(Dihydrofolate) 9e-05 M
  - H+ + NADPH + Dihydrofolate => NADP+ + 5,6,7,8-Tetrahydrofolate; inhibited by 2,4-Diamino-6-[N-(2',3',4'-trimethoxybenzyl)(methyl)amino]quinazoline; concentration(Dihydrofolate) 9e-05 M, IC50(2,4-Diamino-6-[N-(2',3',4'-trimethoxybenzyl)(methyl)amino]quinazoline) 5.2e-08 M, concentration(NADPH) 0.000119 M
  - H+ + NADPH + Dihydrofolate => 5,6,7,8-Tetrahydrofolate + NADP+; inhibited by 2,4-Diamino-6-[N-(2',3'-naphthyl)(methyl)amino]quinazoline; concentration(NADPH) 0.000119 M, concentration(Dihydrofolate) 9e-05 M, IC50(2,4-Diamino-6-[N-(2',3'-naphthyl)(methyl)amino]quinazoline) 1.7e-08 M
  - NADPH + Dihydrofolate + H+ => 5,6,7,8-Tetrahydrofolate + NADP+; inhibited by 2,4-Diamino-6-[N-(2',5'-dimethoxybenzyl)-N-methylamino]pyrido[2,3-d]pyrimidine; IC50(2,4-Diamino-6-[N-(2',5'-dimethoxybenzyl)-N-methylamino]pyrido[2,3-d]pyrimidine) 8e-08 M
Pneumocystis jiroveci: dihydrofolate reductase (EC 1.5.1.3), DHFR (Q9UUP5). Source: Correlations of inhibitor kinetics for Pneumocystis jirovecii and human dihydrofolate reductase with structural data for human active site mutant enzyme complexes (PMID 19196009).
  - Dihydrofolate + H+ + NADPH => NADP+ + 5,6,7,8-Tetrahydrofolate; rate law Michaelis-Menten; recombinant; pH 7.4, 37 °C; kcat 53 ± 4.2 s^-1, kcat/Km(Dihydrofolate) 1.9e+07 M^-1 s^-1, concentration(NADPH) 0.000117 M, Km(Dihydrofolate) 2.8e-06 ± 4e-08 M
  - H+ + Dihydrofolate + NADPH => 5,6,7,8-Tetrahydrofolate + NADP+; rate law Michaelis-Menten; recombinant; pH 7.4, 37 °C; Km(NADPH) 2.29e-05 ± 2.1e-06 M, kcat 53 ± 4.2 s^-1
  - Dihydrofolate + NADPH + H+ => 5,6,7,8-Tetrahydrofolate + NADP+; inhibited by Trimethoprim; rate law Competitive inhibition; recombinant; pH 7.4, 37 °C; kcat 53 ± 4.2 s^-1, Ki(Trimethoprim) 4.3e-08 ± 5e-09 M, concentration(NADPH) 0.000117 M, Km(Dihydrofolate) 2.8e-06 ± 4e-08 M
  - Dihydrofolate + H+ + NADPH => NADP+ + 5,6,7,8-Tetrahydrofolate; inhibited by Methotrexate; rate law Tight-binding; recombinant; pH 7.4, 37 °C; kcat 53 ± 4.2 s^-1, Ki(Methotrexate) 4.2e-11 ± 1e-11 M, concentration(NADPH) 0.000117 M, Km(Dihydrofolate) 2.8e-06 ± 4e-08 M
  - H+ + Dihydrofolate + NADPH => 5,6,7,8-Tetrahydrofolate + NADP+; inhibited by PY957; rate law Mixed inhibition; recombinant; pH 7.4, 37 °C; concentration(NADPH) 0.000117 M, Ki(PY957) 2.63e-08 ± 7.4e-09 M, Km(Dihydrofolate) 2.8e-06 ± 4e-08 M, kcat 53 ± 4.2 s^-1
Rattus norvegicus: dihydrofolate reductase (EC 1.5.1.3).
  - Dihydrofolate + NADPH + H+ => 5,6,7,8-Tetrahydrofolate + NADP+; rate law Competitive inhibition; pH 7.5, 25 °C; concentration(NADPH) 6.7e-05 M, concentration(Dihydrofolate) 0.0001 M, Ki(Methotrexate) 4.3e-12 M
  - H+ + NADPH + Dihydrofolate => NADP+ + 5,6,7,8-Tetrahydrofolate; rate law Competitive inhibition; pH 7.5, 25 °C; Ki(Dichloromethotrexate) 1.6e-12 M, concentration(Dihydrofolate) 0.0001 M, concentration(NADPH) 6.7e-05 M
  - H+ + Dihydrofolate + NADPH => 5,6,7,8-Tetrahydrofolate + NADP+; rate law Inhibition; pH 7.5, 25 °C; Ki(Aminopterin) 5e-12 M, concentration(Dihydrofolate) 0.0001 M, concentration(NADPH) 6.7e-05 M
  - Dihydrofolate + H+ + NADPH => NADP+ + 5,6,7,8-Tetrahydrofolate; rate law Inhibition; pH 7.5, 25 °C; concentration(Dihydrofolate) 0.0001 M, Ki(4-(N-[(2,4-Diamino-6-pteridyl)methyl]-N-methylamino)benzoate) 1.2e-10 M, concentration(NADPH) 6.7e-05 M
  - H+ + NADPH + Dihydrofolate => NADP+ + 5,6,7,8-Tetrahydrofolate; rate law Inhibition; pH 7.5, 25 °C; concentration(NADPH) 6.7e-05 M, Ki(Pyrimethamine) 1.3e-09 M, concentration(Dihydrofolate) 0.0001 M
  - H+ + Dihydrofolate + NADPH => NADP+ + 5,6,7,8-Tetrahydrofolate; rate law Inhibition; pH 7.5, 25 °C; Ki(Triamterene) 9.1e-09 M, concentration(NADPH) 6.7e-05 M, concentration(Dihydrofolate) 0.0001 M
  - Dihydrofolate + H+ + NADPH => 5,6,7,8-Tetrahydrofolate + NADP+; rate law Inhibition; pH 7.5, 25 °C; concentration(Dihydrofolate) 0.0001 M, Ki(Folate) 2.4e-08 M, concentration(NADPH) 6.7e-05 M
  - Dihydrofolate + NADPH + H+ => NADP+ + 5,6,7,8-Tetrahydrofolate; rate law Inhibition; pH 7.5, 25 °C; concentration(NADPH) 6.7e-05 M, concentration(Dihydrofolate) 0.0001 M, Ki(Pteroic acid) 4.2e-07 M
  - Dihydrofolate + NADPH + H+ => NADP+ + 5,6,7,8-Tetrahydrofolate; rate law Michaelis-Menten; pH 7.5, 25 °C; concentration(NADPH) 7.4e-05 M, Km(Dihydrofolate) 1e-07 M, Vmax 8.334e-06 katal g^-1, concentration(Dihydrofolate) 0 to 1e-06 M, specific enz. activity 4.9e-09 katal g^-1
Rattus norvegicus: dihydrofolate reductase (EC 1.5.1.3), Dhfr (Q920D2). Source: Structure-based design and synthesis of lipophilic 2,4-diamino-6-substituted quinazolines and their evaluation as inhibitors of dihydrofolate reductases and potential antitumor agents (PMID 9719595).
  - Dihydrofolate + H+ + NADPH => NADP+ + 5,6,7,8-Tetrahydrofolate; tissue liver; inhibited by 2,4-Diamino-6-[N-(benzyl)amino]quinazoline; IC50(2,4-Diamino-6-[N-(benzyl)amino]quinazoline) 6.6e-07 M, concentration(NADPH) 0.000119 M, concentration(Dihydrofolate) 9e-05 M
  - H+ + NADPH + Dihydrofolate => NADP+ + 5,6,7,8-Tetrahydrofolate; tissue liver; inhibited by 2,4-Diamino-6-[N-(2',5'-dimethoxybenzyl)amino]quinazoline; concentration(NADPH) 0.000119 M, IC50(2,4-Diamino-6-[N-(2',5'-dimethoxybenzyl)amino]quinazoline) 1.1e-06 M, concentration(Dihydrofolate) 9e-05 M
  - NADPH + H+ + Dihydrofolate => 5,6,7,8-Tetrahydrofolate + NADP+; tissue liver; inhibited by 2,4-Diamino-6-[N-(3',5'-dimethoxybenzyl)amino]quinazoline; concentration(NADPH) 0.000119 M, concentration(Dihydrofolate) 9e-05 M, IC50(2,4-Diamino-6-[N-(3',5'-dimethoxybenzyl)amino]quinazoline) 8.4e-07 M
  - Dihydrofolate + NADPH + H+ => 5,6,7,8-Tetrahydrofolate + NADP+; tissue liver; inhibited by 2,4-Diamino-6-[N-(2',4'-dimethoxybenzyl)amino]quinazoline; concentration(NADPH) 0.000119 M, IC50(2,4-Diamino-6-[N-(2',4'-dimethoxybenzyl)amino]quinazoline) 1.2e-06 M, concentration(Dihydrofolate) 9e-05 M
  - H+ + Dihydrofolate + NADPH => NADP+ + 5,6,7,8-Tetrahydrofolate; tissue liver; inhibited by 2,4-Diamino-6-[N-(3',4',5'-trimethoxybenzyl)amino]quinazoline; IC50(2,4-Diamino-6-[N-(3',4',5'-trimethoxybenzyl)amino]quinazoline) 9e-07 M, concentration(Dihydrofolate) 9e-05 M, concentration(NADPH) 0.000119 M
  - NADPH + H+ + Dihydrofolate => 5,6,7,8-Tetrahydrofolate + NADP+; tissue liver; inhibited by 2,4-Diamino-6-[N-(2',3',4'-trimethoxybenzyl)amino]quinazoline; concentration(Dihydrofolate) 9e-05 M, IC50(2,4-Diamino-6-[N-(2',3',4'-trimethoxybenzyl)amino]quinazoline) 1.3e-06 M, concentration(NADPH) 0.000119 M
  - NADPH + H+ + Dihydrofolate => 5,6,7,8-Tetrahydrofolate + NADP+; tissue liver; inhibited by 2,4-Diamino-6-[N-(2',4',5'-trimethoxybenzyl)amino]quinazoline; IC50(2,4-Diamino-6-[N-(2',4',5'-trimethoxybenzyl)amino]quinazoline) 1.6e-06 M, concentration(NADPH) 0.000119 M, concentration(Dihydrofolate) 9e-05 M
  - Dihydrofolate + H+ + NADPH => NADP+ + 5,6,7,8-Tetrahydrofolate; tissue liver; inhibited by 2,4-Diamino-6-[N-(2',4',6'-trimethoxybenzyl)amino]quinazoline; IC50(2,4-Diamino-6-[N-(2',4',6'-trimethoxybenzyl)amino]quinazoline) 2.27e-05 M, concentration(Dihydrofolate) 9e-05 M, concentration(NADPH) 0.000119 M
  - Dihydrofolate + H+ + NADPH => NADP+ + 5,6,7,8-Tetrahydrofolate; tissue liver; inhibited by 2,4-Diamino-6-[N-(3',4'-dimethoxybenzyl)-N-methylamino]quinazoline; concentration(NADPH) 0.000119 M, concentration(Dihydrofolate) 9e-05 M, IC50(2,4-Diamino-6-[N-(3',4'-dimethoxybenzyl)-N-methylamino]quinazoline) 8.2e-09 M
  - Dihydrofolate + NADPH + H+ => NADP+ + 5,6,7,8-Tetrahydrofolate; tissue liver; inhibited by 2,4-Diamino-6-[N-(2',4'-dimethoxybenzyl)(methyl)amino]-quinazoline; IC50(2,4-Diamino-6-[N-(2',4'-dimethoxybenzyl)(methyl)amino]-quinazoline) 4.3e-08 M, concentration(NADPH) 0.000119 M, concentration(Dihydrofolate) 9e-05 M
  - H+ + NADPH + Dihydrofolate => NADP+ + 5,6,7,8-Tetrahydrofolate; tissue liver; inhibited by 2,4-Diamino-6-[N-(2',3',4'-trimethoxybenzyl)(methyl)amino]quinazoline; concentration(Dihydrofolate) 9e-05 M, IC50(2,4-Diamino-6-[N-(2',3',4'-trimethoxybenzyl)(methyl)amino]quinazoline) 1.9e-08 M, concentration(NADPH) 0.000119 M
  - Dihydrofolate + H+ + NADPH => 5,6,7,8-Tetrahydrofolate + NADP+; tissue liver; inhibited by 2,4-Diamino-6-[N-(2',3'-naphthyl)(methyl)amino]quinazoline; IC50(2,4-Diamino-6-[N-(2',3'-naphthyl)(methyl)amino]quinazoline) 1.7e-08 M, concentration(Dihydrofolate) 9e-05 M, concentration(NADPH) 0.000119 M
Toxoplasma gondii: dihydrofolate reductase (EC 1.5.1.3), Q07422. Source: Structure-based design and synthesis of lipophilic 2,4-diamino-6-substituted quinazolines and their evaluation as inhibitors of dihydrofolate reductases and potential antitumor agents (PMID 9719595).
  - Dihydrofolate + H+ + NADPH => NADP+ + 5,6,7,8-Tetrahydrofolate; inhibited by 2,4-Diamino-6-[N-(benzyl)amino]quinazoline; concentration(NADPH) 0.000119 M, concentration(Dihydrofolate) 9e-05 M, IC50(2,4-Diamino-6-[N-(benzyl)amino]quinazoline) 3.2e-07 M
  - H+ + Dihydrofolate + NADPH => 5,6,7,8-Tetrahydrofolate + NADP+; inhibited by 2,4-Diamino-6-[N-(2',5'-dimethoxybenzyl)amino]quinazoline; IC50(2,4-Diamino-6-[N-(2',5'-dimethoxybenzyl)amino]quinazoline) 1.6e-07 M, concentration(Dihydrofolate) 9e-05 M, concentration(NADPH) 0.000119 M
  - H+ + Dihydrofolate + NADPH => 5,6,7,8-Tetrahydrofolate + NADP+; inhibited by 2,4-Diamino-6-[N-(3',5'-dimethoxybenzyl)amino]quinazoline; concentration(Dihydrofolate) 9e-05 M, IC50(2,4-Diamino-6-[N-(3',5'-dimethoxybenzyl)amino]quinazoline) 1.2e-07 M, concentration(NADPH) 0.000119 M
  - Dihydrofolate + NADPH + H+ => NADP+ + 5,6,7,8-Tetrahydrofolate; inhibited by 2,4-Diamino-6-[N-(2',4'-dimethoxybenzyl)amino]quinazoline; concentration(NADPH) 0.000119 M, IC50(2,4-Diamino-6-[N-(2',4'-dimethoxybenzyl)amino]quinazoline) 1.7e-07 M, concentration(Dihydrofolate) 9e-05 M
  - Dihydrofolate + NADPH + H+ => NADP+ + 5,6,7,8-Tetrahydrofolate; inhibited by 2,4-Diamino-6-[N-(3',4',5'-trimethoxybenzyl)amino]quinazoline; concentration(NADPH) 0.000119 M, IC50(2,4-Diamino-6-[N-(3',4',5'-trimethoxybenzyl)amino]quinazoline) 8.4e-08 M, concentration(Dihydrofolate) 9e-05 M
  - NADPH + Dihydrofolate + H+ => NADP+ + 5,6,7,8-Tetrahydrofolate; inhibited by 2,4-Diamino-6-[N-(2',3',4'-trimethoxybenzyl)amino]quinazoline; concentration(Dihydrofolate) 9e-05 M, IC50(2,4-Diamino-6-[N-(2',3',4'-trimethoxybenzyl)amino]quinazoline) 1.9e-07 M, concentration(NADPH) 0.000119 M
  - H+ + NADPH + Dihydrofolate => 5,6,7,8-Tetrahydrofolate + NADP+; inhibited by 2,4-Diamino-6-[N-(2',4',5'-trimethoxybenzyl)amino]quinazoline; concentration(NADPH) 0.000119 M, IC50(2,4-Diamino-6-[N-(2',4',5'-trimethoxybenzyl)amino]quinazoline) 1.24e-07 M, concentration(Dihydrofolate) 9e-05 M
  - Dihydrofolate + H+ + NADPH => 5,6,7,8-Tetrahydrofolate + NADP+; inhibited by 2,4-Diamino-6-[N-(2',4',6'-trimethoxybenzyl)amino]quinazoline; concentration(NADPH) 0.000119 M, IC50(2,4-Diamino-6-[N-(2',4',6'-trimethoxybenzyl)amino]quinazoline) 9.5e-07 M, concentration(Dihydrofolate) 9e-05 M
  - H+ + NADPH + Dihydrofolate => NADP+ + 5,6,7,8-Tetrahydrofolate; inhibited by 2,4-Diamino-6-[N-(1'-naphthylmethylene)amino]quinazoline; IC50(2,4-Diamino-6-[N-(1'-naphthylmethylene)amino]quinazoline) 9.9e-08 M, concentration(Dihydrofolate) 9e-05 M, concentration(NADPH) 0.000119 M
  - H+ + Dihydrofolate + NADPH => NADP+ + 5,6,7,8-Tetrahydrofolate; inhibited by 2,4-Diamino-6-[N-(2',5'-dimethoxybenzyl)-N-methylamino]quinazoline; concentration(Dihydrofolate) 9e-05 M, concentration(NADPH) 0.000119 M, IC50(2,4-Diamino-6-[N-(2',5'-dimethoxybenzyl)-N-methylamino]quinazoline) 3e-08 M
  - H+ + Dihydrofolate + NADPH => NADP+ + 5,6,7,8-Tetrahydrofolate; inhibited by 2,4-Diamino-6-[N-(3',4'-dimethoxybenzyl)-N-methylamino]quinazoline; IC50(2,4-Diamino-6-[N-(3',4'-dimethoxybenzyl)-N-methylamino]quinazoline) 9.3e-09 M, concentration(NADPH) 0.000119 M, concentration(Dihydrofolate) 9e-05 M
  - Dihydrofolate + NADPH + H+ => NADP+ + 5,6,7,8-Tetrahydrofolate; inhibited by 2,4-Diamino-6-[N-(2',4'-dimethoxybenzyl)(methyl)amino]-quinazoline; IC50(2,4-Diamino-6-[N-(2',4'-dimethoxybenzyl)(methyl)amino]-quinazoline) 3.9e-08 M, concentration(NADPH) 0.000119 M, concentration(Dihydrofolate) 9e-05 M
  - Dihydrofolate + H+ + NADPH => 5,6,7,8-Tetrahydrofolate + NADP+; inhibited by 2,4-Diamino-6-[N-(2',3',4'-trimethoxybenzyl)(methyl)amino]quinazoline; concentration(Dihydrofolate) 9e-05 M, concentration(NADPH) 0.000119 M, IC50(2,4-Diamino-6-[N-(2',3',4'-trimethoxybenzyl)(methyl)amino]quinazoline) 1.7e-08 M
  - Dihydrofolate + NADPH + H+ => 5,6,7,8-Tetrahydrofolate + NADP+; inhibited by 2,4-Diamino-6-[N-(2',3'-naphthyl)(methyl)amino]quinazoline; concentration(Dihydrofolate) 9e-05 M, IC50(2,4-Diamino-6-[N-(2',3'-naphthyl)(methyl)amino]quinazoline) 2.1e-08 M, concentration(NADPH) 0.000119 M
  - NADPH + H+ + Dihydrofolate => 5,6,7,8-Tetrahydrofolate + NADP+; inhibited by 2,4-Diamino-6-[N-(benzyl)amino]quinazoline; concentration(NADPH) 8e-05 M, IC50(2,4-Diamino-6-[N-(benzyl)amino]quinazoline) 1.4e-06 M, concentration(Dihydrofolate) 5e-05 M
  - H+ + Dihydrofolate + NADPH => 5,6,7,8-Tetrahydrofolate + NADP+; inhibited by 2,4-Diamino-6-[N-(2',5'-dimethoxybenzyl)amino]quinazoline; IC50(2,4-Diamino-6-[N-(2',5'-dimethoxybenzyl)amino]quinazoline) 1.1e-06 M, concentration(Dihydrofolate) 5e-05 M, concentration(NADPH) 8e-05 M
  - NADPH + H+ + Dihydrofolate => 5,6,7,8-Tetrahydrofolate + NADP+; inhibited by 2,4-Diamino-6-[N-(3',5'-dimethoxybenzyl)amino]quinazoline; concentration(Dihydrofolate) 5e-05 M, IC50(2,4-Diamino-6-[N-(3',5'-dimethoxybenzyl)amino]quinazoline) 8.4e-07 M, concentration(NADPH) 8e-05 M
  - NADPH + Dihydrofolate + H+ => 5,6,7,8-Tetrahydrofolate + NADP+; inhibited by 2,4-Diamino-6-[N-(2',4'-dimethoxybenzyl)amino]quinazoline; IC50(2,4-Diamino-6-[N-(2',4'-dimethoxybenzyl)amino]quinazoline) 7.8e-07 M, concentration(NADPH) 8e-05 M, concentration(Dihydrofolate) 5e-05 M
  - Dihydrofolate + NADPH + H+ => NADP+ + 5,6,7,8-Tetrahydrofolate; inhibited by 2,4-Diamino-6-[N-(3',4',5'-trimethoxybenzyl)amino]quinazoline; IC50(2,4-Diamino-6-[N-(3',4',5'-trimethoxybenzyl)amino]quinazoline) 9.2e-07 M, concentration(NADPH) 8e-05 M, concentration(Dihydrofolate) 5e-05 M
  - Dihydrofolate + NADPH + H+ => 5,6,7,8-Tetrahydrofolate + NADP+; inhibited by 2,4-Diamino-6-[N-(2',3',4'-trimethoxybenzyl)amino]quinazoline; concentration(Dihydrofolate) 5e-05 M, IC50(2,4-Diamino-6-[N-(2',3',4'-trimethoxybenzyl)amino]quinazoline) 8.1e-07 M, concentration(NADPH) 8e-05 M
  - H+ + Dihydrofolate + NADPH => NADP+ + 5,6,7,8-Tetrahydrofolate; inhibited by 2,4-Diamino-6-[N-(2',4',5'-trimethoxybenzyl)amino]quinazoline; concentration(Dihydrofolate) 5e-05 M, IC50(2,4-Diamino-6-[N-(2',4',5'-trimethoxybenzyl)amino]quinazoline) 5.4e-07 M, concentration(NADPH) 8e-05 M
  - NADPH + H+ + Dihydrofolate => 5,6,7,8-Tetrahydrofolate + NADP+; inhibited by 2,4-Diamino-6-[N-(2',4',6'-trimethoxybenzyl)amino]quinazoline; concentration(NADPH) 8e-05 M, concentration(Dihydrofolate) 5e-05 M, IC50(2,4-Diamino-6-[N-(2',4',6'-trimethoxybenzyl)amino]quinazoline) 7.5e-07 M
  - Dihydrofolate + NADPH + H+ => NADP+ + 5,6,7,8-Tetrahydrofolate; inhibited by 2,4-Diamino-6-[N-(1'-naphthylmethylene)amino]quinazoline; concentration(NADPH) 8e-05 M, concentration(Dihydrofolate) 5e-05 M, IC50(2,4-Diamino-6-[N-(1'-naphthylmethylene)amino]quinazoline) 9e-08 M
  - NADPH + H+ + Dihydrofolate => NADP+ + 5,6,7,8-Tetrahydrofolate; inhibited by 2,4-Diamino-6-[N-(2',5'-dimethoxybenzyl)-N-methylamino]quinazoline; IC50(2,4-Diamino-6-[N-(2',5'-dimethoxybenzyl)-N-methylamino]quinazoline) 3.9e-09 M, concentration(Dihydrofolate) 5e-05 M, concentration(NADPH) 8e-05 M
  - H+ + NADPH + Dihydrofolate => 5,6,7,8-Tetrahydrofolate + NADP+; inhibited by 2,4-Diamino-6-[N-(3',4'-dimethoxybenzyl)-N-methylamino]quinazoline; IC50(2,4-Diamino-6-[N-(3',4'-dimethoxybenzyl)-N-methylamino]quinazoline) 4.7e-09 M, concentration(Dihydrofolate) 5e-05 M, concentration(NADPH) 8e-05 M
  - Dihydrofolate + NADPH + H+ => 5,6,7,8-Tetrahydrofolate + NADP+; inhibited by 2,4-Diamino-6-[N-(2',4'-dimethoxybenzyl)(methyl)amino]-quinazoline; concentration(Dihydrofolate) 5e-05 M, IC50(2,4-Diamino-6-[N-(2',4'-dimethoxybenzyl)(methyl)amino]-quinazoline) 3.9e-09 M, concentration(NADPH) 8e-05 M
  - H+ + NADPH + Dihydrofolate => 5,6,7,8-Tetrahydrofolate + NADP+; inhibited by 2,4-Diamino-6-[N-(2',3',4'-trimethoxybenzyl)(methyl)amino]quinazoline; IC50(2,4-Diamino-6-[N-(2',3',4'-trimethoxybenzyl)(methyl)amino]quinazoline) 5.4e-09 M, concentration(NADPH) 8e-05 M, concentration(Dihydrofolate) 5e-05 M
  - H+ + Dihydrofolate + NADPH => 5,6,7,8-Tetrahydrofolate + NADP+; inhibited by 2,4-Diamino-6-[N-(2',3'-naphthyl)(methyl)amino]quinazoline; IC50(2,4-Diamino-6-[N-(2',3'-naphthyl)(methyl)amino]quinazoline) 4.1e-09 M, concentration(NADPH) 8e-05 M, concentration(Dihydrofolate) 5e-05 M
  - NADPH + H+ + Dihydrofolate => NADP+ + 5,6,7,8-Tetrahydrofolate; inhibited by Trimetrexate; IC50(Trimetrexate) 7.2e-09 M, concentration(NADPH) 8e-05 M, concentration(Dihydrofolate) 5e-05 M
  - NADPH + H+ + Dihydrofolate => NADP+ + 5,6,7,8-Tetrahydrofolate; inhibited by Trimethoprim; IC50(Trimethoprim) 6.8e-06 M, concentration(NADPH) 8e-05 M, concentration(Dihydrofolate) 5e-05 M
  - Dihydrofolate + NADPH + H+ => 5,6,7,8-Tetrahydrofolate + NADP+; inhibited by 2,4-Diamino-6-[N-(2',5'-dimethoxybenzyl)amino]pyrido[2,3-d]pyrimidine; IC50(2,4-Diamino-6-[N-(2',5'-dimethoxybenzyl)amino]pyrido[2,3-d]pyrimidine) 5e-07 M
  - NADPH + H+ + Dihydrofolate => NADP+ + 5,6,7,8-Tetrahydrofolate; inhibited by 2,4-Diamino-6-[N-(3',4',5'-trimethoxybenzyl)amino]pyrido[2,3-d]pyrimidine; IC50(2,4-Diamino-6-[N-(3',4',5'-trimethoxybenzyl)amino]pyrido[2,3-d]pyrimidine) 3.95e-07 M
  - H+ + NADPH + Dihydrofolate => NADP+ + 5,6,7,8-Tetrahydrofolate; inhibited by 2,4-Diamino-6-[N-(2',5'-dimethoxybenzyl)-N-methylamino]pyrido[2,3-d]pyrimidine; IC50(2,4-Diamino-6-[N-(2',5'-dimethoxybenzyl)-N-methylamino]pyrido[2,3-d]pyrimidine) 2.8e-08 M
  - H+ + Dihydrofolate + NADPH => NADP+ + 5,6,7,8-Tetrahydrofolate; inhibited by 2,4-Diamino-6-[N-(3',5'-dimethoxybenzyl)-N-methylamino]pyrido[2,3-d]pyrimidine; IC50(2,4-Diamino-6-[N-(3',5'-dimethoxybenzyl)-N-methylamino]pyrido[2,3-d]pyrimidine) 2.9e-08 M
  - H+ + NADPH + Dihydrofolate => 5,6,7,8-Tetrahydrofolate + NADP+; inhibited by 2,4-Diamino-6-[N-(3',4',5'-trimethoxybenzyl)amino]quinazoline; IC50(2,4-Diamino-6-[N-(3',4',5'-trimethoxybenzyl)amino]quinazoline) 1.2e-05 M
  - H+ + Dihydrofolate + NADPH => NADP+ + 5,6,7,8-Tetrahydrofolate; inhibited by 2,4-Diamino-6-[N-(2',4',5'-trimethoxybenzyl)amino]quinazoline; IC50(2,4-Diamino-6-[N-(2',4',5'-trimethoxybenzyl)amino]quinazoline) 1.1e-05 M
  - NADPH + H+ + Dihydrofolate => 5,6,7,8-Tetrahydrofolate + NADP+; inhibited by 2,4-Diamino-6-[N-(2',4',6'-trimethoxybenzyl)amino]quinazoline; IC50(2,4-Diamino-6-[N-(2',4',6'-trimethoxybenzyl)amino]quinazoline) 3e-06 M
Trypanosoma brucei brucei: dihydrofolate reductase (EC 1.5.1.3), Q27783. Source: Development and validation of a cytochrome c-coupled assay for pteridine reductase 1 and dihydrofolate reductase (PMID 19748480).
  - NADPH + Dihydrofolate + H+ => 5,6,7,8-Tetrahydrofolate + NADP+; rate law Michaelis-Menten; recombinant; pH 7.4; concentration(unknown compound) 1e-09 M, concentration(NADPH) 0.0001 M, Km(Dihydrofolate) 7.3e-06 ± 1.5e-06 M, concentration(Dihydrofolate) 0 to 9e-05 M
  - NADPH + Dihydrofolate + H+ => 5,6,7,8-Tetrahydrofolate + NADP+; inhibited by Methotrexate; rate law Tight-binding inhibition; recombinant; pH 7.4; Ki(Methotrexate) 2.4e-10 ± 1.4e-10 M, IC50(Methotrexate) 6.4e-10 ± 2.8e-10 M, concentration(unknown compound) 1e-09 M, concentration(NADPH) 0.0001 M, concentration(Dihydrofolate) 4.4e-06 M, Ki(Methotrexate) 1.5e-10 M, Hill coefficient(Methotrexate) 0.78 ± 0.08
Trypanosoma brucei brucei: dihydrofolate reductase (EC 1.5.1.3), Q27783. Source: Trypanosoma brucei dihydrofolate reductase-thymidylate synthase: gene isolation and expression and characterization of the enzyme (PMID 8538681).
  - NADPH + Dihydrofolate + H+ => NADP+ + 5,6,7,8-Tetrahydrofolate; recombinant; pH 7, 25 °C; kcat 5 s^-1, Km(Dihydrofolate) 6e-07 M, Km(NADPH) 9e-07 M
  - H+ + NADPH + Dihydrofolate => 5,6,7,8-Tetrahydrofolate + NADP+; inhibited by Trimethoprim; rate law Competitive inhibition; recombinant; pH 7, 25 °C; Ki(Trimethoprim) 2.3e-10 M, concentration(unknown compound) 2.5e-09 M, concentration(Dihydrofolate) 2e-05 M
  - H+ + Dihydrofolate + NADPH => NADP+ + 5,6,7,8-Tetrahydrofolate; inhibited by Pyrimethamine; rate law Competitive inhibition; recombinant; pH 7, 25 °C; concentration(Dihydrofolate) 2e-05 M, concentration(unknown compound) 2.5e-09 M, Ki(Pyrimethamine) 2.8e-10 M
Trypanosoma cruzi: dihydrofolate reductase (EC 1.5.1.3), Q27793. Source: Cloning and expression of the dihydrofolate reductase-thymidylate synthase gene from Trypanosoma cruzi (PMID 7969266).
  - Dihydrofolate + NADPH + H+ => 5,6,7,8-Tetrahydrofolate + NADP+; recombinant; pH 7, 25 °C; concentration(NADPH) 0.0001 M, kcat 72 ± 8 s^-1, Km(Dihydrofolate) 1.2e-06 ± 1e-07 M, Km(NADPH) 1.7e-05 ± 2e-06 M, concentration(Dihydrofolate) 0.0001 M
Trypanosoma cruzi: dihydrofolate reductase (EC 1.5.1.3), Q27793. Source: Expression and characterization of the Trypanosoma cruzi dihydrofolate reductase domain (PMID 8920005).
  - NADPH + H+ + Dihydrofolate => 5,6,7,8-Tetrahydrofolate + NADP+; concentration(Dihydrofolate) 0 to 0.0001 M, kcat 16.7 ± 0.2 s^-1, Km(Dihydrofolate) 7.5e-07 ± 6e-08 M, concentration(NADPH) 0.0001 M
  - H+ + NADPH + Dihydrofolate => 5,6,7,8-Tetrahydrofolate + NADP+; Km(NADPH) 1.6e-05 ± 1e-06 M, concentration(NADPH) 0 to 0.0001 M, concentration(Dihydrofolate) 0.0001 M, kcat 16.2 ± 0.5 s^-1
  - NADPH + H+ + Dihydrofolate => 5,6,7,8-Tetrahydrofolate + NADP+; inhibited by Trimethoprim; rate law Competitive inhibition; recombinant; pH 7, 25 °C; IC50(Trimethoprim) 3.6e-07 M, concentration(Dihydrofolate) 1.65e-05 M, Ki(Trimethoprim) 2.4e-08 M, concentration(unknown compound) 3e-10 M
  - NADPH + H+ + Dihydrofolate => 5,6,7,8-Tetrahydrofolate + NADP+; inhibited by Trimethoprim; Ki(Trimethoprim) 1.5e-07 M, concentration(Dihydrofolate) 1.408e-05 M, IC50(Trimethoprim) 3e-06 M, concentration(Enzyme) 2.5e-09 M
  - Dihydrofolate + H+ + NADPH => NADP+ + 5,6,7,8-Tetrahydrofolate; inhibited by Pyrimethamine; rate law Competitive inhibition; recombinant; pH 7, 25 °C; IC50(Pyrimethamine) 1.9e-07 M, concentration(unknown compound) 3e-10 M, concentration(Dihydrofolate) 1.8e-05 M, Ki(Pyrimethamine) 1.2e-08 M
  - Dihydrofolate + H+ + NADPH => NADP+ + 5,6,7,8-Tetrahydrofolate; inhibited by Pyrimethamine; IC50(Pyrimethamine) 1.5e-06 M, concentration(Dihydrofolate) 1.26e-05 M, concentration(Enzyme) 2.5e-09 M, Ki(Pyrimethamine) 8.3e-08 M
  - H+ + NADPH + Dihydrofolate => 5,6,7,8-Tetrahydrofolate + NADP+; inhibited by Methotrexate; rate law Slow-binding inhibition; recombinant; pH 7, 25 °C; Ki(Methotrexate) 2.3e-10 M, Ki(Methotrexate) 4.9e-12 M, concentration(Dihydrofolate) 6.25e-05 M, rate const. 0.03833 s^-1, concentration(Methotrexate) 0 to 2.299e-08 M, concentration(unknown compound) 8.5e-10 M, rate const. 0.00085 s^-1
  - NADPH + Dihydrofolate + H+ => NADP+ + 5,6,7,8-Tetrahydrofolate; inhibited by Methotrexate; rate const. 0.07833 s^-1, concentration(Methotrexate) 0 to 1.84e-08 M, rate const. 0.001833 s^-1, Ki(Methotrexate) 9.2e-12 M, concentration(Enzyme) 2.4e-09 M, concentration(Dihydrofolate) 6.25e-05 M, Ki(Methotrexate) 4e-10 M
unknown prokaryotic organism: dihydrofolate reductase (EC 1.5.1.3). Source: Defining the binding site of homotetrameric R67 dihydrofolate reductase and correlating binding enthalpy with catalysis (PMID 15182183).
  - NADPH + Dihydrofolate + H+ => 5,6,7,8-Tetrahydrofolate + NADP+; rate law Nonlinear bisubstrate Michaelis-Menten; recombinant; pH 7, 30 °C; Km(NADPH) 3e-06 ± 1e-07 M, concentration(Dihydrofolate) 4e-06 to 3.5e-05 M, kcat 1.3 ± 0.1 s^-1, Km(Dihydrofolate) 5.8e-06 ± 2e-08 M, concentration(NADPH) 6e-06 to 4.2e-05 M
  - NADPH + H+ + Dihydrofolate => 5,6,7,8-Tetrahydrofolate + NADP+; concentration(Dihydrofolate) 4e-06 to 3.5e-05 M, kcat 1.2 ± 0.1 s^-1, concentration(NADPH) 6e-06 to 4.2e-05 M, Km(NADPH) 4e-06 ± 2e-07 M, Km(Dihydrofolate) 7e-06 ± 4e-07 M
  - NADPH + H+ + Dihydrofolate => NADP+ + 5,6,7,8-Tetrahydrofolate; Km(Dihydrofolate) 6.4e-06 ± 4e-07 M, kcat 0.6 ± 0.1 s^-1, concentration(Dihydrofolate) 4e-06 to 3.5e-05 M, Km(NADPH) 3.8e-06 ± 2e-07 M, concentration(NADPH) 6e-06 to 4.2e-05 M
  - H+ + NADPH + Dihydrofolate => NADP+ + 5,6,7,8-Tetrahydrofolate; Km(Dihydrofolate) 7.6e-06 ± 1e-08 M, Km(NADPH) 6.3e-06 ± 3e-08 M, concentration(NADPH) 6e-06 to 4.2e-05 M, concentration(Dihydrofolate) 4e-06 to 3.5e-05 M, kcat 1.4 ± 0.1 s^-1
  - Dihydrofolate + H+ + NADPH => NADP+ + 5,6,7,8-Tetrahydrofolate; Km(Dihydrofolate) 4e-06 ± 1e-07 M, kcat 0.44 ± 0.004 s^-1, concentration(Dihydrofolate) 4e-06 to 3.5e-05 M, Km(NADPH) 7.3e-06 ± 2e-07 M, concentration(NADPH) 6e-06 to 4.2e-05 M
  - Dihydrofolate + NADPH + H+ => NADP+ + 5,6,7,8-Tetrahydrofolate; concentration(NADPH) 6e-06 to 4.2e-05 M, concentration(Dihydrofolate) 4e-06 to 3.5e-05 M, kcat 0.16 ± 0.01 s^-1, Km(NADPH) 6.8e-05 ± 3e-06 M, Km(Dihydrofolate) 0.00018 ± 1.1e-05 M

Reaction: NADP+ + 5,6,7,8-Tetrahydrofolate <-> H+ + NADPH + Dihydrofolate (SABIO-RK)